Acetaldehyde
Cavia porcellus, Comparative Toxicogenomics Database, MeSH D000079

Acetaldehyde results in decreased activity of protein:
- PPARA (PMID 18703563)

Acetaldehyde results in decreased expression of mRNA:
- PPARA (PMID 18703563)
